L-citrulline biosynthesis (MetaCyc pathway)

8 reactions in ModelSEED biochemistry, ordered through shared intermediates.

1. H2O + L-Glutamine => NH3 + L-Glutamate
  L-Glutamine amidohydrolase, rxn00189; EC 3.5.1.2, 3.5.1.38, 6.3.5.4, 6.3.5.5; dG'0 -4.0 +/- 0.0 kcal/mol (openTECR)
2. ATP + L-Glutamate <=> ADP + L-Glutamyl 5-phosphate
  ATP:L-glutamate 5-phosphotransferase, rxn00179; EC 2.7.2.11; dG'0 8.0 +/- 0.6 kcal/mol (eQuilibrator)
3. NADP + Phosphate + L-Glutamate5-semialdehyde <=> NADPH + H+ + L-Glutamyl 5-phosphate
  L-glutamate-5-semialdehyde:NADP+ 5-oxidoreductase (phosphorylating), rxn02373; EC 1.2.1.41; dG'0 3.4 +/- 0.4 kcal/mol (eQuilibrator)
4. H2O + L-Arginine => Ornithine + Urea
  L-Arginine amidinohydrolase, rxn00394; EC 3.5.3.1
5. 2-Oxoglutarate + Ornithine <=> L-Glutamate + L-Glutamate5-semialdehyde
  L-Ornithine:2-oxo-acid aminotransferase, rxn00467; EC 2.6.1.13
6. L-Glutamate5-semialdehyde <=> H2O + H+ + 1-Pyrroline-5-carboxylate
  R03314, rxn02374
7. L-Proline + ETR-Quinones <=> H+ + 1-Pyrroline-5-carboxylate + ETR-Quinols
  unnamed reaction, rxn41295
8. Ornithine + Carbamoylphosphate <=> Phosphate + H+ + Citrulline
  Carbamoyl-phosphate:L-ornithine carbamoyltransferase, rxn01019; EC 2.1.3.3; dG'0 -7.1 +/- 0.0 kcal/mol (openTECR)

Classes: L-citrulline Biosynthesis; Other Amino Acid Biosynthesis; Amino Acid Biosynthesis

Contained in: superpathway of L-citrulline metabolism

Contains: L-arginine degradation VII (arginase 3 pathway); L-glutamine degradation I